Organism: multiple species (generic pathway)

Steps (the source gives no order; links and order are inferred where one step's product is used by another):

Step 1: State transition
Reaction: tyrosine → DOPA
Location: axon terminus
Catalyst: TH
Where:
  TH: family of Homo sapiens TH; Bos taurus TH; Caenorhabditis elegans cat-2; Danio rerio th2; Drosophila melanogaster ple; Macaca mulatta TH; Mus musculus Th; Pan troglodytes TH; Rattus norvegicus Th
Followed by: step 5

Step 2: State transition
Reaction: tyrosine → DOPA
Catalyst: TH
Followed by: step 3

Step 3: Heterodimer association
Reaction: DOPA + VAT2 [exocytic vesicle] → Complex (VAT2/DOPA) [exocytic vesicle]
Where:
  VAT2: family of Homo sapiens SLC18A2; Bos taurus SLC18A2; Macaca mulatta SLC18A2; Mus musculus Slc18a2; Pan troglodytes SLC18A2; Rattus norvegicus Slc18a2
  Complex (VAT2/DOPA) = complex of DOPA, VAT2
Followed by: step 4, step 6

Step 4: Dissociation
Reaction: Complex (VAT2/DOPA) → VAT2 + DOPA
Location: exocytic vesicle
Followed by: step 7, step 3, step 8, step 5

Step 5: Heterodimer association
Reaction: VAT2 [exocytic vesicle] + DOPA [axon terminus] → Complex (VAT2/DOPA) [exocytic vesicle]
Followed by: step 4, step 6

Step 6: Dissociation
Reaction: Complex (VAT2/DOPA) → VAT2 + DOPA
Location: exocytic vesicle
Followed by: step 7, step 3, step 8, step 5

Step 7: State transition
Reaction: DOPA → Dopamine
Location: exocytic vesicle
Catalyst: DOPA decarb.
Where:
  DOPA decarb.: family of Homo sapiens DDC; Anopheles gambiae 1280045; Arabidopsis thaliana TYRDC; Caenorhabditis briggsae A0AAE9JC73; Caenorhabditis elegans hdl-1, bas-1; Danio rerio ddc; Drosophila melanogaster Ddc, Tdc2; Macaca mulatta DDC; Mus musculus Ddc; Oryza sativa Japonica Group Os10g0380800; Pan troglodytes DDC; Rattus norvegicus Ddc
Followed by: step 9, step 35, step 10

Step 8: State transition
Reaction: DOPA → Dopamine
Location: exocytic vesicle
Catalyst: DOPA decarb.
Followed by: step 9, step 35, step 10

Step 9: Transport
Reaction: Dopamine [exocytic vesicle] → Dopamine
Activators (+): SNARE Complex [exocytic vesicle]
Where:
  SNARE Complex: family of Homo sapiens SNAP25, VAMP3, VAMP1, SNAP23, VAMP8, SNAP29, STX3, VAMP2; Arabidopsis thaliana SNAP33, SNAP30, SNAP29; Aspergillus nidulans FGSC A4 ANIA_08769; Bos taurus VAMP2, VAMP8, SNAP25, VAMP1, VAMP3; Caenorhabditis briggsae A0AAE9JL12; Caenorhabditis elegans ric-4, snb-1, aex-4, snap-29; Canis lupus familiaris VAMP8; Danio rerio vamp8, snap25a, stx3b, vamp2, snap25b; Drosophila melanogaster Snap29, Snap25, nSyb, Syb, Snap24; Gallus gallus SNAP25; Macaca mulatta STX3, VAMP8, SNAP29, SNAP25, VAMP2, SNAP23; Monodelphis domestica F6XYX9, SNAP25, STX3; Mus musculus Snap29, Snap23, Stx3, Vamp3, Vamp1, Vamp8, Vamp2, Snap25; Ornithorhynchus anatinus SNAP25; Pan troglodytes SNAP29, SNAP25, VAMP3, SNAP23, VAMP2, STX3; Rattus norvegicus Vamp8, Vamp3, Vamp2, Stx3, Snap29, Vamp1; Saccharomyces cerevisiae S288C SNC2, SNC1; Schizosaccharomyces pombe 972h- syb1; Strongylocentrotus purpuratus GeneID_373401
Followed by: step 23, step 32, step 34, step 11

Step 10: Transport
Reaction: Dopamine [exocytic vesicle] → Dopamine
Activators (+): SNARE Complex [exocytic vesicle]
Followed by: step 23, step 32, step 34, step 11

Step 11: Heterodimer association
Reaction: Complex (GDP/G-protein/ D1/D5) [cytosol] + Dopamine → Complex (GDP/G-protein/ D1/D5/ Dopamine) [cytosol]
Where:
  Complex (GDP/G-protein/ D1/D5) = complex of D1/D5, Gbeta, Gsalpha, Ggamma
  D1/D5: family of Homo sapiens DRD5, DRD1; Bos taurus DRD1; Caenorhabditis elegans dop-1; Danio rerio drd1b, drd1a; Drosophila melanogaster Dop1R1; Macaca mulatta DRD1; Monodelphis domestica F6T0L6; Mus musculus Drd1, Drd5; Pan troglodytes DRD1, DRD5; Rattus norvegicus Drd1, Drd5; Xenopus tropicalis drd5, drd1c
  Gbeta: family of Homo sapiens GNB3, GNB4, GNB2, GNB1; Bos taurus GNB4, GNB2, GNB1, GNB3; Canis lupus familiaris GNB1, GNB4; Danio rerio gnb1b, gnb4a, gnb1a; Gallus gallus GNB4; Macaca mulatta GNB3, GNB4, GNB1; Monodelphis domestica GNB1, GNB4, GNB3; Mus musculus Gnb3, Gnb1, Gnb2, Gnb4; Ornithorhynchus anatinus GNB4, GNB1; Pan troglodytes GNB4, GNB3, GNB2; Rattus norvegicus Gnb1, Gnb3, Gnb2
  Ggamma: family of Homo sapiens GNG8, GNG4, GNG3, GNG11; Bos taurus GNG4, GNG3, GNG11, GNG8; Canis lupus familiaris GNG8, GNG3; Macaca mulatta GNG4; Monodelphis domestica GNG4, GNG3, GNG8; Mus musculus Gng3, Gng4, Gng8, Gng11; Ornithorhynchus anatinus GNG4; Pan troglodytes GNG11, GNG4, GNG3; Rattus norvegicus Gng8, Gng11, Gng3; Xenopus tropicalis gng3
  Complex (GDP/G-protein/ D1/D5/ Dopamine) = complex of D1/D5, Dopamine, Ggamma, Gbeta, Gsalpha
Followed by: step 12

Step 12: Dissociation
Reaction: GTP + Complex (GDP/G-protein/ D1/D5/ Dopamine) → Complex (D1/D5/ Dopamine) + GDP + Gsalpha {active} + Gbeta/gamma
Location: cytosol
Where:
  Complex (D1/D5/ Dopamine) = complex of D1/D5, Dopamine
  Gbeta/gamma = complex of Ggamma, Gbeta
Followed by: step 16, step 14, step 13

Step 13: State transition
Reaction: Gsalpha {active} → Gsalpha + P
Location: cytosol
Followed by: step 14

Step 14: Heterodimer association
Reaction: Gsalpha + Gbeta/gamma → Complex (Gsalpha/Gbeta/ Ggamma)
Location: cytosol
Where:
  Complex (Gsalpha/Gbeta/ Ggamma) = complex of Ggamma, Gsalpha, Gbeta
Followed by: step 15

Step 15: Heterodimer association
Reaction: Complex (Gsalpha/Gbeta/ Ggamma) + D1/D5 → Complex (GDP/G-protein/ D1/D5)
Location: cytosol
Followed by: step 11

Step 16: State transition
Reaction: AC → AC {active}
Location: cytosol
Catalyst: Gsalpha {active}
Where:
  AC: family of Homo sapiens ADCY7, ADCY2; Bos taurus ADCY2, ADCY7; Macaca mulatta ADCY7, ADCY2; Monodelphis domestica ADCY2; Mus musculus Adcy2, Adcy7; Ornithorhynchus anatinus ADCY2; Pan troglodytes ADCY7; Rattus norvegicus Adcy7, Adcy2
Followed by: step 17

Step 17: State transition
Reaction: ATP → cAMP
Location: cytosol
Catalyst: AC {active}
Followed by: step 18

Step 18: State transition
Reaction: PKA → PKA {active}
Location: cytosol
Catalyst: cAMP
Where:
  PKA: family of Homo sapiens PRKACG, PRKX, PRKAR2B, PRKACB, PRKAR2A, PRKACA; Anopheles gambiae AGAP004940, AGAP001384, AGAP008039; Bos taurus PRKAR2B, PRKAR2A, PRKACB, PRKACA; Caenorhabditis elegans kin-1; Canis lupus familiaris PRKACA, PRKAR2B, PRKAR2A; Danio rerio prkacab, prkacbb, prkar2ab; Dictyostelium discoideum pkaC; Drosophila melanogaster Pka-C3, Pka-R2, Pka-C1; Leishmania major PKAC1, LMJF_35_4010, LMJF_35_3960; Macaca mulatta PRKACA, PRKACG, PRKACB, PRKAR2A, PRKX, PRKAR2B; Monodelphis domestica PRKACA; Mus musculus Prkx, Prkar2a, Prkacb, Prkaca, Prkar2b; Pan troglodytes PRKY, PRKACG, PRKAR2B, PRKACA, PRKACB, PRKAR2A; Rattus norvegicus Prkaca, Prkar2a, Prkx, Prkacb, Prkar2b
Followed by: step 21, step 19

Step 19: State transition
Reaction: DARPP-32 → DARPP-32 {active}
Location: cytosol
Catalyst: PKA {active} | CDK5
Where:
  DARPP-32: family of Homo sapiens PPP1R1B; Bos taurus PPP1R1B; Mus musculus Ppp1r1b; Pan troglodytes PPP1R1B; Rattus norvegicus Ppp1r1b
  CDK5: family of Macaca mulatta CDK5
Followed by: step 20

Step 20: State transition
Reaction: Protein Phosphatase-1 → Protein Phosphatase-1 {active}
Location: cytosol
Catalyst: DARPP-32 {active}
Where:
  Protein Phosphatase-1: family of Homo sapiens PPP1CA, PPP1CC; Anopheles gambiae 1270763; Bos taurus PPP1CB, PPP1CC, PPP1CA; Branchiostoma floridae LOC118425726; Caenorhabditis elegans gsp-2; Canis lupus familiaris PPP1CC, PPP1CA; Danio rerio ppp1cc, ppp1cab; Drosophila melanogaster Pp1-13C, Pp1-87B, Pp1alpha-96A; Gallus gallus PPP1CC; Macaca mulatta PPP1CC; Monosiga brevicollis MONBRDRAFT_35258; Mus musculus Ppp1ca, Ppp1cc; Nematostella vectensis NEMVEDRAFT_v1g240980; Ornithorhynchus anatinus PPP1CC; Pan troglodytes PPP1CC; Rattus norvegicus Ppp1cc, Ppp1ca; Trichoplax adhaerens TRIADDRAFT_30170; Xenopus tropicalis ppp1cc
Followed by: step 21

Step 21: State transition
Reaction: SNARE Complex → SNARE Complex {active}
Location: exocytic vesicle
Catalyst: PKA {active} [cytosol]
Inhibitors (-): Protein Phosphatase-1 {active} [cytosol]
Followed by: step 22

Step 22: Transport
Reaction: ACh [exocytic vesicle] → ACh
Activators (+): SNARE Complex {active} [exocytic vesicle]
Followed by: Fine motor control

Step 23: Heterodimer association
Reaction: Complex (GDP/G-protein/ D2/D3/ D4) [axon terminus] + Dopamine → Complex (GDP/G-protein/ D2/D3/ D4/Dopamine) [axon terminus]
Where:
  Complex (GDP/G-protein/ D2/D3/ D4) = complex of Gbeta, D2/D3/D4, Ggamma, Gialpha
  D2/D3/D4: family of Homo sapiens DRD4, DRD2; Bos taurus DRD2; Canis lupus familiaris DRD2; Danio rerio drd2l, drd2a, drd3, drd2b; Gallus gallus DRD2; Macaca mulatta DRD2, DRD4, DRD3; Mus musculus Drd4, Drd3, Drd2; Pan troglodytes DRD2, DRD3, DRD4; Rattus norvegicus Drd4, Drd2, Drd3
  Gialpha: family of Homo sapiens GNAI3, GNAI2, GNAI1; Bos taurus GNAI1; Canis lupus familiaris GNAI2; Danio rerio gnai1, gnai3; Gallus gallus GNAI1; Macaca mulatta GNAI3, GNAI2; Monodelphis domestica GNAI1; Mus musculus Gnai3, Gnai2, Gnai1; Pan troglodytes GNAI3, GNAI2; Rattus norvegicus Gnai2, Gnai3; Xenopus tropicalis gnai3
  Complex (GDP/G-protein/ D2/D3/ D4/Dopamine) = complex of Ggamma, Dopamine, Gbeta, Gialpha, D2/D3/D4
Followed by: step 24

Step 24: Dissociation
Reaction: GTP + Complex (GDP/G-protein/ D2/D3/ D4/Dopamine) → GDP + Complex (Gbeta/Ggamma) + Gialpha {active} + Complex (D2/D3/ D4/Dopamine)
Location: axon terminus
Where:
  Complex (Gbeta/Ggamma) = complex of Gbeta, Ggamma
  Complex (D2/D3/ D4/Dopamine) = complex of D2/D3/D4
Followed by: step 25, step 28, step 26

Step 25: State transition
Reaction: Gialpha {active} → P + Gialpha
Location: axon terminus
Followed by: step 26

Step 26: Heterodimer association
Reaction: Complex (Gbeta/Ggamma) + Gialpha → Complex (Gialpha/Gbeta/ Ggamma)
Location: axon terminus
Where:
  Complex (Gialpha/Gbeta/ Ggamma) = complex of Gialpha, Ggamma, Gbeta
Followed by: step 27

Step 27: Heterodimer association
Reaction: D2/D3/D4 + Complex (Gialpha/Gbeta/ Ggamma) → Complex (GDP/G-protein/ D2/D3/ D4)
Location: axon terminus
Followed by: step 23

Step 28: State transition
Reaction: AC → AC {active}
Location: axon terminus
Inhibitors (-): Gialpha {active}
Followed by: step 29

Step 29: State transition
Reaction: ATP → cAMP
Location: axon terminus
Catalyst: AC {active}
Followed by: step 30

Step 30: State transition
Reaction: PKA → PKA {active}
Location: axon terminus
Catalyst: cAMP
Followed by: step 31

Step 31: State transition
Reaction: K+ channel {active} → K+ channel
Location: axon terminus
Activators (+): PKA {active}
Where:
  K+ channel: family of Homo sapiens KCNK9, KCNK3; Bos taurus KCNK9; Danio rerio kcnk3a; Monodelphis domestica KCNK3; Mus musculus Kcnk9, Kcnk3; Rattus norvegicus Kcnk9, Kcnk3
Followed by: depolarization

Step 32: Heterodimer association
Reaction: DAT + Na+ + Dopamine → Complex (DAT/dopamine)
Where:
  DAT: family of Homo sapiens SLC6A3; Mus musculus Slc6a3; Rattus norvegicus Slc6a3
  Complex (DAT/dopamine) = complex of DAT, dopamine
Followed by: step 33

Step 33: Dissociation
Reaction: Complex (DAT/dopamine) → Na+ + DAT + dopamine
Followed by: step 32

Step 34: State transition
Reaction: Mg2+ + Dopamine → Mg2+ + (degraded)
Catalyst: MAO | COMT
Where:
  MAO: family of Homo sapiens MAOB, MAOA; Bos taurus MAOA, MAOB; Canis lupus familiaris MAOB, MAOA; Danio rerio maoa; Macaca mulatta MAOB; Mus musculus Maoa, Maob; Pan troglodytes MAOB, MAOA; Rattus norvegicus Maob, Maoa
  COMT: family of Homo sapiens COMT; Mus musculus Comt; Rattus norvegicus Comt

Step 35: State transition
Reaction: Dopamine [exocytic vesicle] → norepinephrine
Catalyst: DBH [exocytic vesicle]
Where:
  DBH: family of Homo sapiens DBH; Bos taurus DBH; Drosophila melanogaster Tbh; Macaca mulatta DBH; Mus musculus Dbh; Pan troglodytes DBH; Rattus norvegicus Dbh

Step 36: Transport
Reaction: K+ [axon terminus] → K+
Activators (+): K+ channel {active} [axon terminus]

Step 37: Heterodimer association
Reaction: EPB41 + D2/D3/D4 → D2/D3/D4 EBP41 complex
Location: axon terminus
Where:
  EPB41: family of Homo sapiens EPB41L3, EPB41L1, EPB41, EPB41L2; Bos taurus EPB41L1; Macaca mulatta EPB41L3, EPB41L2; Mus musculus Epb41l1, Epb41; Pan troglodytes EPB41L2, EPB41L3, EPB41, EPB41L1; Rattus norvegicus Epb41l1
  D2/D3/D4 EBP41 complex = complex of D2/D3/D4, EPB41

Step 38: Heterodimer association
Reaction: D2/D3/D4 + EPB41L2 → D3/EPB41L2 complex
Location: axon terminus
Where:
  EPB41L2: family of Homo sapiens EPB41L2; Macaca mulatta EPB41L2; Pan troglodytes EPB41L2
  D3/EPB41L2 complex = complex of D2/D3/D4, EPB41L2

Step 39: Heterodimer association
Reaction: GRB2 + D2/D3/D4 → D3/D4-GRB2 complex
Location: axon terminus
Where:
  GRB2: family of Danio rerio grb2a; Xenopus tropicalis grb2
  D3/D4-GRB2 complex = complex of GRB2, D2/D3/D4

Step 40: Heterodimer association
Reaction: D2/D3/D4 + FLNA → D2/D3-FLNA complex
Location: axon terminus
Where:
  FLNA: family of Homo sapiens FLNA; Canis lupus familiaris FLNA; Macaca mulatta FLNA; Mus musculus Flna; Ornithorhynchus anatinus FLNA; Rattus norvegicus Flna
  D2/D3-FLNA complex = complex of FLNA, D2/D3/D4

Step 41: Heterodimer association
Reaction: EPB41L2 + D1/D5 → D5_minusEPB41L2 complex
Location: cytosol
Where:
  D5_minusEPB41L2 complex = complex of EPB41L2, D1/D5

Step 42: Heterodimer association
Reaction: EPB41L1 + D2/D3/D4 → D2/D3 EPB41L1 complex
Location: axon terminus
Where:
  EPB41L1: family of Homo sapiens EPB41L1; Bos taurus EPB41L1; Mus musculus Epb41l1; Pan troglodytes EPB41L1; Rattus norvegicus Epb41l1
  D2/D3 EPB41L1 complex = complex of EPB41L1, D2/D3/D4

Step 43: Heterodimer association
Reaction: GNAZ + D1/D5 → D5-GNAZ complex
Location: cytosol
Where:
  GNAZ: family of Homo sapiens GNAZ; Canis lupus familiaris GNAZ; Gallus gallus GNAZ; Macaca mulatta GNAZ; Monodelphis domestica GNAZ; Mus musculus Gnaz; Pan troglodytes GNAZ; Rattus norvegicus Gnaz
  D5-GNAZ complex = complex of GNAZ, D1/D5

Step 44: Heterodimer association
Reaction: D2/D3/D4 + CLIC6 → D2/D3/D4 CLIC6 complex
Location: axon terminus
Where:
  CLIC6: family of Homo sapiens CLIC6; Macaca mulatta CLIC6; Mus musculus Clic6; Pan troglodytes CLIC6; Rattus norvegicus Clic6
  D2/D3/D4 CLIC6 complex = complex of CLIC6, D2/D3/D4

Participating genes (51): ADCY2, ADCY7, CLIC6, COMT, DBH, DDC, DRD1, DRD2, DRD4, DRD5, EPB41, EPB41L1, EPB41L2, EPB41L3, FLNA, GNAI1, GNAI2, GNAI3, GNAZ, GNB1, GNB2, GNB3, GNB4, GNG11, GNG3, GNG4, GNG8, KCNK3, KCNK9, MAOA, MAOB, PPP1CA, PPP1CC, PPP1R1B, PRKACA, PRKACB, PRKACG, PRKAR2A, PRKAR2B, PRKX, SLC18A2, SLC6A3, SNAP23, SNAP25, SNAP29, STX3, TH, VAMP1, VAMP2, VAMP3, VAMP8

Name of the pathway: PNAT
PANTHER Pathway P05912

Outcomes:
- Fine motor control: regulated by: ACh
- depolarization: activators (+): K+ channel

No pathway definition